A KEGG ortholog group

[Functional classification]
- KEGG Orthology (KO) > Brite Hierarchies > Protein families: metabolism > Peptidases and inhibitors
- Peptidases and inhibitors > Metallo peptidases > Family M12: astacin/adamalysin family

Name of this ortholog: tolloid
KEGG ortholog K13045
Symbol: tld
EC: 3.4.24.-

[Genes in model organisms]
- Drosophila melanogaster (fruit fly): tld

[References]
- Shimell MJ et al. The Drosophila dorsal-ventral patterning gene tolloid is related to human bone morphogenetic protein 1. Cell 67:469-81 (1991) PMID:1840509
